Organism: Homo sapiens
Assembly: Hetero-71 mer

Components:
precursor messenger RNA (CHEBI:139356), 1 copy
the complex U4/U6.U5 small nuclear ribonucleoprotein complex (CPX-2391), 1 copy
UniProt M14387, 1 copy
SF3B1 (Splicing factor 3B subunit 1, UniProt O75533), 1 copy
SNRPB2 (U2 small nuclear ribonucleoprotein B'', UniProt P08579), 1 copy
SNRNP70 (U1 small nuclear ribonucleoprotein 70 kDa, UniProt P08621), 1 copy
SNRPA (U1 small nuclear ribonucleoprotein A, UniProt P09012), 1 copy
SNRPC (U1 small nuclear ribonucleoprotein C, UniProt P09234), 1 copy
SNRPA1 (U2 small nuclear ribonucleoprotein A', UniProt P09661), 1 copy
SNRPB (Small nuclear ribonucleoprotein-associated proteins B and B', UniProt P14678), 2 copies
SNRPE (Small nuclear ribonucleoprotein E, UniProt P62304), 2 copies
SNRPF (Small nuclear ribonucleoprotein F, UniProt P62306), 2 copies
SNRPG (Small nuclear ribonucleoprotein G, UniProt P62308), 2 copies
SNRPD1 (Small nuclear ribonucleoprotein Sm D1, UniProt P62314), 2 copies
SNRPD2 (Small nuclear ribonucleoprotein Sm D2, UniProt P62316), 2 copies
SNRPD3 (Small nuclear ribonucleoprotein Sm D3, UniProt P62318), 2 copies
SF3A3 (Splicing factor 3A subunit 3, UniProt Q12874), 1 copy
SF3B2 (Splicing factor 3B subunit 2, UniProt Q13435), 1 copy
SF3B3 (Splicing factor 3B subunit 3, UniProt Q15393), 1 copy
SF3B4 (Splicing factor 3B subunit 4, UniProt Q15427), 1 copy
SF3A2 (Splicing factor 3A subunit 2, UniProt Q15428), 1 copy
SF3A1 (Splicing factor 3A subunit 1, UniProt Q15459), 1 copy
PHF5A (PHD finger-like domain-containing protein 5A, UniProt Q7RTV0), 1 copy
SF3B5 (Splicing factor 3B subunit 5, UniProt Q9BWJ5), 1 copy
SF3B6 (Splicing factor 3B subunit 6, UniProt Q9Y3B4), 1 copy
RNA URS00006A1489_9606, 1 copy

All protein subunits: DDX23, EFTUD2, LSM2, LSM3, LSM4, LSM5, LSM6, LSM7, LSM8, PHF5A, PRPF3, PRPF31, PRPF4, PRPF6, PRPF8, RBM42, SART1, SF3A1, SF3A2, SF3A3, SF3B1, SF3B2, SF3B3, SF3B4, SF3B5, SF3B6, SNRNP200, SNRNP27, SNRNP40, SNRNP70, SNRPA, SNRPA1, SNRPB, SNRPB2, SNRPC, SNRPD1, SNRPD2, SNRPD3, SNRPE, SNRPF, SNRPG, SNU13, TXNL4A, USP39
PDB structures: 6AH0, 6QW6, 4KIT, 3SIU, 3JCR
EMDB maps: EMD-9621, EMD-4665, EMD-4658, EMD-6581
Evidence: physical interaction evidence used in manual assertion (ECO:0000353); wwpdb:6QX9
References: PMID 30975767, PMID 31744343, PMID 31476650, PMID 26912367, PMID 30315277, PMID 36526860, PMID 38658629

Complex: Major Spliceosomal Pre-B complex
Complex Portal accession: CPX-26429
Also called: Pre-catalytic Spliceosome complex

Precursor pre-catalytic spliceosome (pre-B) complex. The spliceosome executes pre-mRNA splicing through a highly dynamic series of compositional and conformational transitions encompassing assembly, activation, catalysis and disassembly of a highly dynamic structure, involving the binding and release of the small nuclear RNAs (snRNA) and protein factors which remove intronic sequence from pre-mRNA. Spliceosome stages are characterized as E, A, B and remodelling of the pre-catalytic spliceosome (B complex) into the activated spliceosome (Bact complex) and subsequently, the activated spliceosome (B* complex) to carry out two RNA-catalysed transesterification reactions that lead to intron removal and splicing together of the flanking exon sequences.

Properties: The U1 snRNP recognizes the 5' splice-site (5'SS) of pre-mRNA and the U2 snRNP stably binds the branch site (BS) region to form the A complex. The tri-snRNP U4/6.5 joins the A complex becoming the pre-B spliceosome and undergoes rearrangements, where U1 and U4 snRNPs are released. The remaining U2/5/6 core forms the catalytic B spliceosome. U2 snRNP sits on top of the U4/U6.U5 tri-snRNP and is flexibly tethered at the U2/U6 helix II and U6 LSm ring; additionally, U2 snRNP's SF3A1 also docks to U4 snRNP's PRPF4. The structure of tri-snRNP remains largely unchanged upon pre-B formation except that the only pre-B-specific factor, PRPF4, binds in the space between the PRPF6 helical repeats, U4/U6 duplex and PRPF8's RNaseH domain. The U1 snRNP is loosely tethered to the pre-B complex and contacts tri-snRNP transiently but U1snRNP docking into the tri-snRNP allows PRPF28 to bind ATP via its RecA domain and clamp around the 5' end of U1 snRNA, thereby disrupting the U1/5'SS duplex, releasing the U1 snRNP and transfering the 5'SS to U6 snRNA to form the B complex.

Gene Ontology: spliceosomal complex (GO:0005681); precatalytic spliceosome (GO:0071011); spliceosomal snRNP assembly (GO:0000387)